Proposed EPLIN signalling pathways and implications for loss in cancer
EPLIN: a fundamental actin regulator in cancer metastasis?. Ross J. Collins, et al. Cancer Metastasis Rev. 2015;34(4):753-764. PMC4661189, Fig. 8

Proposed EPLIN signalling pathways and implications for loss in cancer. When cancer is not present, EPLIN associates with the actin cytoskeleton linking the cadherin–catenin complex to F-actin via interaction with α-catenin. The signal transduction protein, paxillin, interacts with EPLIN in the cytoplasm, and this complex likely stabilises actin dynamics. ERK phosphorylates EPLIN regulating cell motility and migration. When cancer is present and EPLIN is lost, the actin cytoskeleton becomes less organised and this induces membrane ruffling. Paxillin targeting is likely lost reducing focal adhesion between the cadherin–catenin complex and actin. These molecular, cellular and morphological consequences may result in increased metastatic potential including enhanced cell migration and motility. Signalling pathways summarised from [, , , ]. Image generated using Pathway Builder 2.0 software

Candidate Homo sapiens genes, from OCR of the figure and alias matching: MAPK1, ACTG1, LIMA1, ACTG2, ACTA2, ACTB, MAPK3, ACTC1, ACTA1, CDH1, CTNNB1
